Possible Homo sapiens genes, matched automatically to the figure's text: PPOX, CSP1, RCAN1, CASP6, TMED3, H3P22, CGAS, STING1, IFNA1

Caption: The signal peptide-containing P26s/poxins (labeled with red spot) from alphabaculoviruses or parasitoid wasps appear to contain both extracellular and intracellular immune suppression functions, whilst those without signal peptide either only harbor intracellular cGAMP degrading activity or lack both activities. Whether or not secreted P26 homologs from lepidopteran hosts function as extracellular melanization inhibitors is unclear and, thus, shown in gray background. In the cytoplasm of mammalian and insect cells, 2′3′-cGAMP produced by cGAS or cGAS-like receptor (cGLR) in response to dsDNA ligand can be inhibited by poxin/P26’s nuclease activity; while a novel 3′2′-cGAMP generated in Drosophila by cGLR1 in response to dsRNA ligand stimulation is resistant to poxin/P26. In insect hemolymph, secreted poxin/P26 proteins inhibit insect melanization pathway by targeting the key co-factor of a PPO activating protease, at least in baculovirus HearNPV-H.armigera infection system. They may also degrade extracellular 2′3′-cGAMP, which needs further study.
Paper: Dual roles and evolutionary implications of P26/poxin in antagonizing intracellular cGAS-STING and extracellular melanization immunity. Mengyi Yin, et al. Nat Commun. 2022;13:6934. PMC9663721, F7
Pathway figure: Model depicting the extracellular and intracellular roles of immunosuppression of poxin/P26
